Pathway: lipopolysaccharide biosynthesis
Organism: Cupriavidus necator (strain ATCC 17699 / DSM 428 / KCTC 22496 / NCIMB 10442 / H16 / Stanier 337) (Ralstonia eutropha)

Class: Bacterial outer membrane biogenesis

Member: 2-dehydro-3-deoxyphosphooctonate aldolase, gene kdsA (H16_A1186), UniProt Q0KCE4, EC 2.5.1.55
  D-arabinose 5-phosphate + phosphoenolpyruvate + H2O = 3-deoxy-alpha-D-manno-2-octulosonate-8-phosphate + phosphate [RHEA:14053]
  Location: Cytoplasm
  Evidence for the pathway: by sequence model
Member: 3-deoxy-manno-octulosonate cytidylyltransferase, gene kdsB (H16_A0604), UniProt Q0KE19, EC 2.7.7.38
  3-deoxy-alpha-D-manno-oct-2-ulosonate + CTP = CMP-3-deoxy-beta-D-manno-octulosonate + diphosphate [RHEA:23448]
  Location: Cytoplasm
  Function: Activates KDO (a required 8-carbon sugar) for incorporation into bacterial lipopolysaccharide in Gram-negative bacteria.
  Evidence for the pathway: by sequence model
